# SDCBP (syndecan binding protein)

Organism: Homo sapiens
Source: CollecTRI2
Regulator class: other regulator or complex
Content: signed links from curated resources and from text mining of abstracts (ExTRI2); counts in brackets are statements of an increase or a decrease

Repressed targets (1):
- TP53 (tumor protein p53): GOA
